MNXR155468: D Amino acid dehydrogenase ser D

Reaction: FADH2 (MNXM1105762) + 2 H(+) (MNXM1) + 3-hydroxypyruvate (MNXM392) + NH4(+) (MNXM729302) = FAD (MNXM1364149) + D-serine (MNXM694) + H2O (WATER)
Mass and charge balanced.
Compounds:
- FADH2 (MNXM1105762; chebi:58307), C27H33N9O15P2, charge -2, SMILES CC1=CC2=C(C=C1C)N(C[C@H](O)[C@H](O)[C@H](O)COP(=O)([O-])OP(=O)([O-])OC[C@H]1O[C@@H](N3C=NC4=C3N=CN=C4N)[C@H](O)[C@@H]1O)C1=C(N2)C(=O)NC(=O)N1
- H(+) (MNXM1; mnx:PROTON), H, charge 1, SMILES [H+]
- 3-hydroxypyruvate (MNXM392; chebi:17180), C3H3O4, charge -1, SMILES O=C([O-])C(=O)CO
- NH4(+) (MNXM729302; chebi:28938), H4N, charge 1, SMILES [H][N+]([H])([H])[H]
- FAD (MNXM1364149; chebi:57692), C27H33N9O15P2, charge 0, SMILES CC1=CC2=C(C=C1C)N(C[C@H](O)[C@H](O)[C@H](O)COP(=O)(O)OP(=O)(O)OC[C@H]1O[C@@H](N3C=NC4=C3N=CN=C4N)[C@H](O)[C@@H]1O)C1=NC(=O)NC(=O)C1=N2
- D-serine (MNXM694; chebi:35247), C3H7NO3, charge 0, SMILES [NH3+][C@H](CO)C(=O)[O-]
- H2O (WATER; mnx:WATER), H2O, charge 0, SMILES [H]O[H]

The same reaction in each source database:
- BiGG DAAD8 (D Amino acid dehydrogenase ser D): Flavin adenine dinucleotide reduced + Hydroxypyruvate + Ammonium = Flavin adenine dinucleotide oxidized + H2O H2O + D-Serine
